Signaling mucin MSB2 (MSB2, UniProt P32334)

Organism: Saccharomyces cerevisiae S288C

Regulation
Signaling mucin MSB2 activates (+) High osmolarity signaling protein SHO1
Signaling mucin MSB2 activates (+) Cell division control protein 42
Aspartic proteinase 3 activates (+) Signaling mucin MSB2
Aspartic proteinase MKC7 activates (+) Signaling mucin MSB2

Function
Plasma membrane signaling mucin that promotes activation of the MAPK for the filamentous growth pathway. Partially redundant with the SHO1 osmosensing branch for the activation of STE11.